# Ornithine carbamoyltransferase (ARG3, YJL088W, UniProt P05150); also called Ornithine transcarbamylase, OTCase

Organism: Saccharomyces cerevisiae S288C
EC: 2.1.3.3
Location: Cytoplasm
General function: Involved in carboxyl- or carbamoyltransferase activity
Specific function: Carbamoyl phosphate + L-ornithine = phosphate + L-citrulline

## Reactions
Ornithine + Carbamoylphosphate => Citrulline + phosphate + hydron

## Pathways
Arginine and proline metabolism (ec00330)

## Metabolites
Citrulline; Carbamoylphosphate; Ornithine; hydron; phosphate

## Gene Ontology
Component: macromolecular complex; protein complex; ornithine carbamoyltransferase complex
Function: ornithine carbamoyltransferase activity; catalytic activity; transferase activity; transferase activity, transferring one-carbon groups; binding; carboxylic acid binding; amino acid binding; carboxyl- or carbamoyltransferase activity
Process: metabolic process; cellular metabolic process; cellular amino acid and derivative metabolic process; cellular amino acid metabolic process

## References
PMID 3038540, PMID 7483841, PMID 8641269, PMID 3915770, PMID 12679340, PMID 14562106